Imidazole glycerol phosphate synthase hisHF (HIS7, YBR248C, UniProt P33734); also called IGP synthase, IGPS, ImGP synthase, Glutamine amidotransferase, Cyclase

Organism: Saccharomyces cerevisiae S288C
EC: 4.3.2.10, 3.5.1.2
General function: Involved in catalytic activity
Specific function: IGPS catalyzes the conversion of PRFAR and glutamine to IGP, AICAR and glutamate. The glutamine amidotransferase domain provides the ammonia necessary to the cyclase domain to produce IGP and AICAR from PRFAR

Pathways:
Histidine Biosynthesis (PW002418)

Metabolites:
L-Glutamine; D-Erythro-imidazole-glycerol-phosphate; 5-[(5-phospho-1-deoxy-D-ribulos-1-ylimino)methylamino]-1-(5-phospho-D-ribosyl)imidazole-4-carboxamide; L-Glutamic acid; 5-Amino-1-(5-phospho-D-ribosyl)imidazole-4-carboxamide; hydron; Phosphoribulosylformimino-AICAR-P

Gene Ontology:
Component: intracellular part; cytoplasm; cell part
Function: transferase activity, transferring pentosyl groups; imidazoleglycerol-phosphate synthase activity; catalytic activity; transferase activity; transferase activity, transferring glycosyl groups
Process: cellular metabolic process; cellular amino acid and derivative metabolic process; cellular amino acid metabolic process; histidine family amino acid metabolic process; histidine metabolic process; histidine biosynthetic process; metabolic process

References:
PMID 8366040, PMID 7813418, PMID 14562106, PMID 18407956, PMID 11591353